OR10A2 (olfactory receptor, family 10, subfamily A, member 2)
Signalling relations curated in SPIKE. Organism: Homo sapiens.

Member of: Olfactory receptors-F10 (family)